A drug

Properties
  Formula: C35H55N5O6S2. HCl
  Exact mass: 741.3361
  Mol weight: 742.43

Efficacy
  Antihypertensive, Renin inhibitor

Targets
  REN

Pathways of the targets
  Renin-angiotensin system (hsa04614)

Interactions
  Drug interaction

Class
  Cardiovascular agent
  DG01925  Renin-angiotensin system inhibitor
  DG01923  Renin inhibitor
  DG03231  Antihypertensive
  DG01923  Renin inhibitor

This drug is Zankiren hydrochloride (USAN).
KEGG drug D03745

Classification
  Drug groups > Cardiovascular agent > DG01925  Renin-angiotensin system inhibitor > DG01923  Renin inhibitor
  Drug groups > Cardiovascular agent > DG03231  Antihypertensive > DG01923  Renin inhibitor
  Target-based classification of drugs > Peptidases and inhibitors > Aspartic peptidases > Pepsin family > REN

Cross-references
  CAS: 138810-64-7
  PubChem: 17397834
  LigandBox: D03745
